TRNA modification in Pseudomonas savastanoi pv. phaseolicola (strain 1448A / Race 6) (Pseudomonas syringae pv. phaseolicola (strain 1448A / Race 6))

Class: tRNA modification

Member: tRNA-cytidine(32) 2-sulfurtransferase, gene ttcA (PSPPH_3726), UniProt Q48FG8, EC 2.8.1.-
  cytidine(32) in tRNA + S-sulfanyl-L-cysteinyl-[cysteine desulfurase] + AH2 + ATP => 2-thiocytidine(32) in tRNA + L-cysteinyl-[cysteine desulfurase] + A + AMP + diphosphate + H(+) [RHEA:57048]
  Cofactors: Mg(2+), [4Fe-4S] cluster
  Location: Cytoplasm
  Function: Catalyzes the ATP-dependent 2-thiolation of cytidine in position 32 of tRNA, to form 2-thiocytidine (s(2)C32). The sulfur atoms are provided by the cysteine/cysteine desulfurase (IscS) system.
  Evidence for the pathway: by sequence model
